Pathway: gluconeogenesis
Organism: Caldanaerobacter subterraneus subsp. tengcongensis (strain DSM 15242 / JCM 11007 / NBRC 100824 / MB4) (Thermoanaerobacter tengcongensis)

Class: Carbohydrate biosynthesis

Member: Phosphoenolpyruvate carboxykinase (ATP), gene pckA (TTE1783), UniProt Q8R943, EC 4.1.1.49
  oxaloacetate + ATP = phosphoenolpyruvate + ADP + CO2 [RHEA:18617]
  Cofactors: Mn(2+)
  Location: Cytoplasm
  Evidence for the pathway: by sequence model
Member: Glucose-6-phosphate isomerase, gene pgi (TTE1806), UniProt Q8R924, EC 5.3.1.9
  alpha-D-glucose 6-phosphate = beta-D-fructose 6-phosphate [RHEA:11816]
  Location: Cytoplasm
  Function: Catalyzes the reversible isomerization of glucose-6-phosphate to fructose-6-phosphate.
  Evidence for the pathway: by sequence model
Member: Triosephosphate isomerase, gene tpiA (TTE1760), UniProt Q8R966, EC 5.3.1.1
  D-glyceraldehyde 3-phosphate = dihydroxyacetone phosphate [RHEA:18585]
  Location: Cytoplasm
  Evidence for the pathway: by sequence model
